Proadifen
organism not stated, Comparative Toxicogenomics Database, MeSH D011335

Proadifen results in decreased activity of protein:
- CYP3A4 (PMID 12388057)
